NrtR regulon
Thermosynechococcus elongatus BP-1, RegPrecise 3

Biological process: NAD biosynthesis
Effector: Adenosine diphosphate ribose
Regulator family: NrtR
Regulator locus tag: tlr1179
Regulog: NrtR - Cyanobacteria
Regulator type: Transcription factor
Regulation mode: repressor
Size: 5 genes in 2 operons
Method: comparative genomics reconstruction; positions are relative to the first gene's start codon

Regulated operons:
- nadA. Site: TTTTGGTAAAAGTCACTATAA at -67 (score 5.8). Genes: nadA: Quinolinate synthetase (EC 4.1.99.-).
- pncB-nadD-nrtR-nadE. Site: TTATGGTGAAACTCACTATAA at -48 (score 6.3). Genes: pncB (tlr1177): Nicotinate phosphoribosyltransferase (EC 2.4.2.11); nadD (tlr1178): Nicotinate-nucleotide adenylyltransferase (EC 2.7.7.18); nrtR (tlr1179): Nudix-related transcriptional regulator NrtR; nadE (tlr1180): NAD synthetase (EC 6.3.1.5).
